β-alanine biosynthesis II

Organisms with evidence: Carthamus tinctorius, Phaseolus vulgaris, Pisum sativum, Triticum aestivum
Source: PlantCyc 17.0

Reactions in order:
1. coenzyme A + propanoate + ATP => propanoyl-CoA + pyrophosphate + AMP (EC 6.2.1.17; PROPIONATE--COA-LIGASE-RXN)
   no enzyme is linked to this step in the database
2. propanoyl-CoA + an oxidized electron-transfer flavoprotein + H+ => acryloyl-CoA + a reduced electron-transfer flavoprotein (EC 1.3.8.1; PROPCOASYN-RXN)
   no enzyme is linked to this step in the database
3. acryloyl-CoA + H2O <=> 3-hydroxypropanoyl-CoA (EC 4.2.1.116; RXN-6383)
   no enzyme is linked to this step in the database
4. 3-hydroxypropanoyl-CoA + H2O => H+ + 3-hydroxypropanoate + coenzyme A (EC 3.1.2.4; RXN-6384)
   no enzyme is linked to this step in the database
5. 3-hydroxypropanoate + NAD+ <=> 3-oxopropanoate + NADH + H+ (EC 1.1.1.59; 3-HYDROXYPROPIONATE-DEHYDROGENASE-RXN)
   no enzyme is linked to this step in the database
6. 3-oxopropanoate + L-alanine <=> β-alanine + pyruvate (EC 2.6.1.18; 2.6.1.18-RXN)
   enzyme: β-alanine aminotransferase [Phaseolus vulgaris], gene not recorded. Note: The enzyme identified in a subcellular particulate fraction from Phaseolus vulgaris cotyledons was shown to allow the conversion of β-alanine to malonate semialdehyde using either pyruvate or oxaloacetate (but not α-ketoglutarate) as an amino acceptor. The reversibility of the reaction was not studied and at the time of this review the enzyme is not known to be purified or characterized.

Identifier: PWY-3941
Pathway class: β Alanine Biosynthesis
Part of: superpathway of coenzyme A biosynthesis II (plants)
Expected taxonomic range: Viridiplantae; Bacteria
References: PMID 13905315

Summary:
General information: The existence of a biosynthetic pathway from propionate leading to the formation of β-alanine has been shown to exist in bacteria and plants [PMID 13905315]. In several plants, the synthesis of β-alanine from propionate has been shown by radiotracer ([14C]-propionate) experiments [PMID 13905315]. The exact intermediate steps of the biosynthesis are uncertain and almost no enzyme information is available for this pathway at the time of this review.
